MNXR123800: nicotine oxidase

Reaction: nicotine-Delta1'5'-iminium ion + O2 + H2O = H(+) + H2O2 + (-)-cotinine
Mass and charge balanced.
Compounds:
- nicotine-Delta1'5'-iminium ion (MNXM12465; metacycM:CPD-3186), C10H13N2, charge 1, SMILES C[N+]1=CCC[C@H]1C1=CN=CC=C1
- O2 (MNXM735438; chebi:15379), O2, charge 0, SMILES O=O
- H2O (WATER; mnx:WATER), H2O, charge 0, SMILES [H]O[H]
- H(+) (MNXM1; mnx:PROTON), H, charge 1, SMILES [H+]
- H2O2 (MNXM732620; chebi:16240), H2O2, charge 0, SMILES [H]OO[H]
- (-)-cotinine (MNXM737419; chebi:68641), C10H12N2O, charge 0, SMILES CN1C(=O)CC[C@H]1C1=CN=CC=C1
EC numbers: 1.2.3; 1.2.3.-; 1.2.3.1 (aldehyde oxidase)

The same reaction in each source database:
- MetaCyc RXN66-62 (nicotine oxidase; aldehyde:oxygen oxidoreductase; quinoline oxidase): nicotine-Delta1'5'-iminium ion + dioxygen + H2O => H+ + cotinine + hydrogen peroxide
- ModelSEED rxn26995 (aldehyde oxidase; RXN66-62.c; aldehyde:oxygen oxidoreductase; quinoline oxidase): H2O + O2 + (S)-1-(methylene-11C)-2-(3-pyridinyl)pyrrolidinium = H2O2 + H+ + cotinine
